Organism: Arabidopsis thaliana
Source: AraCyc 15.0

Reactions in order:
1. adenosine + ATP => H+ + AMP + ADP (EC 2.7.1.20)
   enzyme: adenosine kinase, encoded by ADK2 (AT5G03300.1); inhibited by adenosine; Km adenosine 0.3 µM, ATP 350 µM; evidence: experimental, PMID 11115893
   enzyme: adenosine kinase, encoded by ADK1 (AT3G09820.1); Km adenosine 0.3 µM, ATP 350 µM; evidence: experimental, PMID 11115893, 11891238

Genes (2): ADK2, ADK1

Pathway name: adenine and adenosine salvage VI

Identifier: PWY-6619
Pathway class: Adenine and Adenosine Salvage
Evidence: experimental
References: PMID 11115893, 12010467

Summary:
Adenosine nucleotides can be synthesized de novo. In that route AMP (AMP) is synthesized via inosine-5'-phosphate (IMP) and adenylo-succinate, which is converted to AMP by the action of adenylosuccinate lyase (see adenosine nucleotides de novo biosynthesis). Note that the free base adenine or the ribonucleoside adenosine are not produced via the de novo pathway.

Many organisms can also recycle adenosine nucleotides by a combination of degradation and salvage pathways. The degradation pathways are responsible for the conversion of the nucleotides to the nucleoside (adenosine) and free base form (adenine), and further degradation to compounds that can be catabolized to basic building blocks (for example, see adenosine nucleotides degradation II).

However, both adenosine and adenine can be salvaged by certain enzymes, and be converted back to nucleotide form.

The enzyme adenosine kinase (EC 2.7.1.20) can phosphorylate adenosine directly to the mono-nucleotide AMP. The enzyme has been described in bacteria, yeast, plants and animals [PMID 5092557, 8577746, 11115893, 16511094, 17869216, 19329636]. 

Other routes from adenosine to AMP involve two steps, and are described in adenine and adenosine salvage I and adenine and adenosine salvage II.

Either of these routes enables the organism to salvage the degradation products of adenosine nucleotides, and recycle them back to nucleotide form.
